Category: T cells
Organism: Homo sapiens
Source: Exocarta, tissue

Members (11):
1. CD2, CD247, CD63, CD81, CD9, CXCR4, FASLG, HLA-DRB5, HLA-E, ITGB2, TSG101